p-HBAD biosynthesis in Mycobacterium tuberculosis H37Rv
Subsystem of iEK1008, a genome-scale metabolic model of Mycobacterium tuberculosis H37Rv. It holds 4 reactions and 4 genes.

1. PHBADA
   4-Hydroxybenzoate + DTDP-L-rhamnose -> DTDP + Rhamnose-benzoic acid  (cytosol)
   Genes: Rv2962c

2. PHBADB
   S-Adenosyl-L-methionine + Rhamnose-benzoic acid -> S-Adenosyl-L-homocysteine + P-hydroxybenzoic acid derivative I  (cytosol)
   Genes: Rv2959c

3. PHBADC
   DTDP-L-rhamnose + GDP-L-fucose + H+ + P-hydroxybenzoic acid derivative I -> DTDP + GDP + Glycosylated p-HBAD I  (cytosol)
   Genes: Rv2957 and Rv2958c

4. PHBADD
   3 S-Adenosyl-L-methionine + Glycosylated p-HBAD I -> 3 S-Adenosyl-L-homocysteine + 3 H+ + P-hydroxybenzoic acid derivative II  (cytosol)